LEUCODELPHINIDIN_BIOSYNTHESIS
Arabidopsis thaliana, PlantGSEA

leucodelphinidin biosynthesis

Collection: other

Genes (31):
JRG21, AT4G10490, AT5G20400, AT3G19010, AT5G54000, AT5G05600, CYP78A9, CYP76C1, KUOX1, DFR, F3H, AT4G10500, AT4G25310, AT4G22870, TT7, SRG1, AT1G17010, AT2G38240, AT1G49390, AT2G36690, DMR6, LBO1, AT3G60290, AT4G25300, AT4G27250,
AT3G19000, AT4G16330, AT5G20550, AT3G11180, AT1G78550, AT2G06960
